MNXR200334: dihydromonapterin reductase

Reaction: (6R)-L-threo-5,6,7,8-tetrahydroneopterin (MNXM1370783) + NADP(+) (MNXM5) = 7,8-dihydroneopterin (MNXM1371237) + H(+) (MNXM1) + NADPH (MNXM738702)
Mass and charge balanced.
Compounds:
- (6R)-L-threo-5,6,7,8-tetrahydroneopterin (MNXM1370783; metacycM:CPD-22633), C9H15N5O4, charge 0, SMILES NC1=NC2=C(N[C@@H]([C@H](O)[C@@H](O)CO)CN2)C(=O)N1
- NADP(+) (MNXM5; chebi:58349), C21H25N7O17P3, charge -3, SMILES NC(=O)C1=CC=C[N+]([C@@H]2O[C@H](COP(=O)([O-])OP(=O)([O-])OC[C@H]3O[C@@H](N4C=NC5=C4N=CN=C5N)[C@H](OP(=O)([O-])[O-])[C@@H]3O)[C@@H](O)[C@H]2O)=C1
- 7,8-dihydroneopterin (MNXM1371237; chebi:17001), C9H13N5O4, charge 0, SMILES NC1=NC2=C(N=C([C@H](O)[C@H](O)CO)CN2)C(=O)N1
- H(+) (MNXM1; mnx:PROTON), H, charge 1, SMILES [H+]
- NADPH (MNXM738702; chebi:57783), C21H26N7O17P3, charge -4, SMILES NC(=O)C1=CN([C@@H]2O[C@H](COP(=O)([O-])OP(=O)([O-])OC[C@H]3O[C@@H](N4C=NC5=C4N=CN=C5N)[C@H](OP(=O)([O-])[O-])[C@@H]3O)[C@@H](O)[C@H]2O)C=CC1
EC numbers: 1.5.1.50 (dihydromonapterin reductase)

The same reaction in each source database:
- MetaCyc RXN-23857: (6R)-L-threo-5,6,7,8-tetrahydroneopterin + NADP+ <= D-erythro-7,8-dihydroneopterin + NADPH + H+
